Organism: Mus musculus

Receptors in cell-cell communication lists:
Nrp1 (Neuropilin-1): listed by Baccin 2020, Cain 2020, CellTalkDB, ConnectomeDB2025, NicheNet v1, Skelly 2018; secreted ligand; curators' verdict: correct; PMID 22948112, 10196546, 10196540
Nrp2 (Neuropilin-2): listed by Baccin 2020, Cain 2020, CellTalkDB, ConnectomeDB2025, NicheNet v1, Skelly 2018; inferred from the human pair; predicted; secreted ligand; curators' verdict: correct; PMID 22948112, 10196546
Nrp1+Plxna1: listed by CellChatDB v2, LIANA mouse consensus; SEMA3 signalling; secreted signaling; PMID 27533782
Nrp1+Plxna2: listed by CellChatDB v2, LIANA mouse consensus; SEMA3 signalling; secreted signaling; PMID 27533782
Nrp1+Plxna3: listed by CellChatDB v2, LIANA mouse consensus; SEMA3 signalling; secreted signaling; PMID 27533782
Nrp1+Plxna4: listed by CellChatDB v2, LIANA mouse consensus; SEMA3 signalling; secreted signaling; PMID 27533782
Nrp2+Plxna1: listed by CellChatDB v2, LIANA mouse consensus; SEMA3 signalling; secreted signaling; PMID 27533782
Nrp2+Plxna2: listed by CellChatDB v2, LIANA mouse consensus; SEMA3 signalling; secreted signaling; PMID 27533782
Nrp2+Plxna3: listed by CellChatDB v2, LIANA mouse consensus; SEMA3 signalling; secreted signaling; PMID 27533782
Nrp2+Plxna4: listed by CellChatDB v2, LIANA mouse consensus; SEMA3 signalling; secreted signaling; PMID 27533782
Plxna1 (Plexin-A1): listed by CellTalkDB; PMID 22998873
Plxna2 (Plexin-A2): listed by ConnectomeDB2025; inferred from the human pair; PMID 25335892
Plxna4 (Plexin-A4): listed by ConnectomeDB2025; inferred from the human pair; PMID 25335892

Ligand: Sema3b
Protein name: Semaphorin-3B